# Aluminum zirconium trichlorohydrex Gly (USP)
KEGG drug D02875

[Efficacy]
  Anhidrotic

[Cross-references]
  PubChem: 17397032
